CCT2 (chaperonin containing TCP1, subunit 2 (beta))
Signalling relations curated in SPIKE. Organism: Homo sapiens.

Interacts with: MAP3K3 (Y2H) [PMID 14743216, 17145710]; TECPR1 (IP) [PMID 20562859]; TBK1 (Y2H) [PMID 14743216, 17145710]; RIPK3 (Y2H) [PMID 14743216, 17145710]; YWHAZ [PMID 15161933]; MPRIP [PMID 14743216]; ATG3 (IP) [PMID 20562859]; ATG10 (IP) [PMID 20562859]